# SMURF1 (SMAD specific E3 ubiquitin protein ligase 1)

Organism: Homo sapiens
Source: UbiBrowser, known E3 ligase substrates

E3 family: HECT

Substrates (112):
- RAD23A (RAD23 nucleotide excision repair protein A): PMID 20804422
- ADRM1 (ADRM1 26S proteasome ubiquitin receptor): PMID 20804422
- PADI4 (peptidyl arginine deiminase 4): PMID 20804422
- HIP1 (huntingtin interacting protein 1): PMID 20804422
- IMPACT (impact RWD domain protein): PMID 20804422
- ANKRD13A (ankyrin repeat domain 13A): PMID 20804422
- UBE2G1 (ubiquitin conjugating enzyme E2 G1): PMID 20804422
- USP5 (ubiquitin specific peptidase 5): PMID 20804422
- CTTN (cortactin): PMID 22199232
- ERBB2 (erb-b2 receptor tyrosine kinase 2): JAC1 increased the ubiquitination of HER2 at the K716 site through the E3 ubiquitin ligase SMURF1 which was due to the decreased expression of NEDD4, the E3 ubiquitin ligase of SMURF1; PMID 33875644
- TLN1 (talin 1): PMID 22199232
- CCDC69 (coiled-coil domain containing 69): PMID 20804422
- TRIB2 (tribbles pseudokinase 2): We performed a structure-function analysis of TRIB2 and identified a domain (amino acids 1-5) at the N terminus that interacted with the E3 ubiquitin ligase Smurf1 and was critical for protein stability; PMID 24089522
- KLF2 (KLF transcription factor 2): PMID 21382345
- TAB1 (TGF-beta activated kinase 1 (MAP3K7) binding protein 1): PMID 20804422
- STAT1 (signal transducer and activator of transcription 1): Smurf1 interacted with STAT1 through the WW domains of Smurf1 and the PY motif in STAT1 and catalyzed K48-linked polyubiquitination of STAT1.; PMID 22474288
- PPARG (peroxisome proliferator activated receptor gamma): Non-proteolytic ubiquitin modification of PPARgamma by Smurf1 protects the liver from steatosis; PMID 30566427
- RAC1 (Rac family small GTPase 1): We found that Smurf1, a HECT domain E3 ubiquitin ligase, could specifically target RhoA but not Cdc42 or Rac1 for degradation; PMID 16472676
- ANXA6 (annexin A6): PMID 20804422
- ING2 (inhibitor of growth family member 2): HECT ubiquitin ligase Smurf1 targets the tumor suppressor ING2 for ubiquitination and degradation.; PMID 20621832
- PTEN (phosphatase and tensin homolog): CONCLUSION: This study reveals that IMP3 is overdressed in prostate cancer, which accelerates the progression of prostate cancer through activating PI3K/AKT/mTOR signaling pathway via increasing SMURF1-mediated PTEN ubiquitination.; PMID 32938489
- SMAD6 (SMAD family member 6): Smad6 enhances Smurf1-induced Runx2 degradation in an ubiquitin-proteasome-dependent manner; PMID 16299379
- CSNK2A2 (casein kinase 2 alpha 2): PMID 20804422
- TBX6 (T-box transcription factor 6): PMID 19561075
- BMPR2 (bone morphogenetic protein receptor type 2): PMID 20558834
- SMAD1 (SMAD family member 1): Thus overexpression of Smurf1 specifically promotes Smad1 and Smad5 ubiquitination and degradation in embryonic lung epithelium, thereby modulating the effects of BMP4 on embryonic lung growth; PMID 14711801
- ACVR1 (activin A receptor type 1): FINDINGS: The deubiquitinase PSMD14 acts as a positive regulator for the initiation of the BMP6 signaling pathway through deubiquitinating K48-linked ALK2 type I receptor ubiquitination mediated by Smurf1 E3 ligase, resulting in increased stability of the ALK2; PMID 31685442
- RBCK1 (RANBP2-type and C3HC4-type zinc finger containing 1): PMID 20804422
- EPHA1 (EPH receptor A1): PMID 20804422
- C9orf78 (chromosome 9 open reading frame 78): PMID 20804422
- SCYL1 (SCY1 like pseudokinase 1): PMID 20804422
- ANKRD13D (ankyrin repeat domain 13D): PMID 20804422
- KISS1 (KiSS-1 metastasis suppressor): The ubiquitin-dependent degradation of KISS-1 induced by Smurf1 and the activation of NF-kappaB signaling pathway might be involved in this process; PMID 30244247
- OTUD6B (OTU deubiquitinase 6B): PMID 20804422
- UBE2K (ubiquitin conjugating enzyme E2 K): PMID 20804422
- BTK (Bruton tyrosine kinase): PMID 20804422
- UBAC1 (UBA domain containing 1): PMID 20804422
- MATK (megakaryocyte-associated tyrosine kinase): PMID 20804422
- LCK (LCK proto-oncogene, Src family tyrosine kinase): PMID 20804422
- FOXA2 (forkhead box A2): Mechanistically, we found that SND1-induced FOXA2 ubiquitination resulted in degradation, mediated by the E3 ligase enzyme Smurf1; PMID 31891682
- GRK3 (G protein-coupled receptor kinase 3): PMID 20804422
- SMAD7 (SMAD family member 7): Here we show that Smurf1, an E3 ubiquitin ligase for bone morphogenetic protein-specific Smads, also interacts with Smad7 and induces Smad7 ubiquitination and translocation into the cytoplasm; PMID 11278251
- TBK1 (TANK binding kinase 1): PMID 20804422
- CUEDC1 (CUE domain containing 1): PMID 20804422
- ILRUN (inflammation and lipid regulator with UBA-like and NBR1-like domains): PMID 20804422
- UBE2V1 (ubiquitin conjugating enzyme E2 V1): PMID 20804422
- MAVS (mitochondrial antiviral signaling protein): PMID 23087404
- NEK2 (NIMA related kinase 2): PMID 20804422
- SMAD5 (SMAD family member 5): Smurf1 facilitates myogenic differentiation and antagonizes the bone morphogenetic protein-2-induced osteoblast conversion by targeting Smad5 for degradation; PMID 12871975
- PRR16 (proline rich 16): PMID 20804422
- ATXN3 (ataxin 3): PMID 20804422
- KRT36 (keratin 36): PMID 20804422
- ANKRD50 (ankyrin repeat domain 50): PMID 22199232
- TAOK3 (TAO kinase 3): PMID 20804422
- UBQLN1 (ubiquilin 1): PMID 20804422
- TOM1L2 (target of myb1 like 2 membrane trafficking protein): PMID 20804422
- UBE2D3 (ubiquitin conjugating enzyme E2 D3): PMID 20804422
- FGR (FGR proto-oncogene, Src family tyrosine kinase): PMID 20804422
- TNIK (TRAF2 and NCK interacting kinase): PMID 22199232
- AXIN1 (axin 1): PMID 23959799
- RIOK3 (RIO kinase 3): PMID 20804422
- UBE2D1 (ubiquitin conjugating enzyme E2 D1): PMID 20804422
- CSNK1D (casein kinase 1 delta): PMID 20804422
- MAP3K2 (mitogen-activated protein kinase kinase kinase 2): PMID 20804422
- PDGFRA (platelet derived growth factor receptor alpha): PMID 20804422
- UVRAG (UV radiation resistance associated): Here we report that UVRAG is ubiquitinated by SMURF1 at lysine residues 517 and 559, which decreases the association of UVRAG with RUBCN and promotes autophagosome maturation; PMID 30686098
- SLAIN2 (SLAIN family member 2): PMID 20804422
- TRAF4 (TNF receptor associated factor 4): Here, we identify tumor necrosis factor (TNF)-receptor-associated factor-4 (TRAF4) as a new target of Smurf1, which polyubiquitylates TRAF4 to trigger its proteasomal destruction; PMID 19458200
- TGFBR1 (transforming growth factor beta receptor 1): Moreover, although Smurf1(deltaC2) induced ubiquitination of Smad7, it failed to induce the ubiquitination and degradation of TbetaR-I and did not enhance the inhibitory activity of Smad7; PMID 12151385
- PSMD4 (proteasome 26S subunit ubiquitin receptor, non-ATPase 4): PMID 20804422
- PRKCG (protein kinase C gamma): PMID 20804422
- MAP4K5 (mitogen-activated protein kinase kinase kinase kinase 5): PMID 20804422
- ELOF1 (elongation factor 1): PMID 20804422
- TRIP10 (thyroid hormone receptor interactor 10): PMID 20804422
- GDF15 (growth differentiation factor 15): Smad ubiquitin regulatory factor 1 (Smurf1) and Smurf2 are E3 ubiquitin ligases, which suppress transforming growth factor-beta (TGF-beta) family signaling through degradation of Smads and receptors for TGF-beta and bone morphogenetic proteins; PMID 18927080
- ANKS4B (ankyrin repeat and sterile alpha motif domain containing 4B): PMID 20804422
- MAP3K10 (mitogen-activated protein kinase kinase kinase 10): PMID 20804422
- FAF2 (Fas associated factor family member 2): PMID 20804422
- ENTR1 (endosome associated trafficking regulator 1): PMID 20804422
- ASCC2 (activating signal cointegrator 1 complex subunit 2): PMID 20804422
- PICALM (phosphatidylinositol binding clathrin assembly protein): PMID 20804422
- PRKCI (protein kinase C iota): PMID 20804422
- TPM4 (tropomyosin 4): PMID 20804422
- MINDY3 (MINDY lysine 48 deubiquitinase 3): PMID 20804422
- TGFBR2 (transforming growth factor beta receptor 2): PMID 15817471
- PRKCA (protein kinase C alpha): PMID 20804422
- BMPR1A (bone morphogenetic protein receptor type 1A): PMID 20558834
- RNF114 (ring finger protein 114): PMID 20804422
- USP25 (ubiquitin specific peptidase 25): UBP25_HUMAN: Polyubiquitinated by SMURF1 by promoting the 'Lys-48'-linkage; PMID 29518389
- ODF2 (outer dense fiber of sperm tails 2): PMID 20804422
- EPN1 (epsin 1): PMID 20804422
- RHOA (ras homolog family member A): Smurf1 thus provides a link between the control of cell polarity and ubiquitin-mediated RhoA degradation during directional cell movements; PMID 14752271
- CHLSN (cholesin): PMID 20804422
- RUNX2 (RUNX family transcription factor 2): The protein degradation of Runx2 is mediated by the E3 ubiquitin ligase Smurf1; PMID 17215250
- FKBP3 (FKBP prolyl isomerase 3): PMID 20804422
- BMPR1B (bone morphogenetic protein receptor type 1B): PMID 20558834
- -: PMID 22199232
- CALCOCO1 (calcium binding and coiled-coil domain 1): PMID 20804422
- RABEP2 (rabaptin, RAB GTPase binding effector protein 2): PMID 20804422
- MAP3K9 (mitogen-activated protein kinase kinase kinase 9): PMID 20804422
- FES (FES proto-oncogene, tyrosine kinase): PMID 20804422
- ITK (IL2 inducible T cell kinase): PMID 20804422
- HOMER2 (homer scaffold protein 2): PMID 20804422
- TNIP2 (TNFAIP3 interacting protein 2): PMID 20804422
- MARK2 (microtubule affinity regulating kinase 2): PMID 20804422
- UBQLN2 (ubiquilin 2): PMID 20804422
- TOM1 (target of myb1 membrane trafficking protein): PMID 20804422
- MSN (moesin): PMID 20804422
- SPART (spartin): PMID 20804422
- UBXN6 (UBX domain protein 6): PMID 20804422
- FGF12 (fibroblast growth factor 12): PMID 20804422
- ZFAND5 (zinc finger AN1-type containing 5): PMID 20804422
